Reaction: H2O + 1-Radyl-2-acyl-sn-glycero-3-phosphocholine <-> Carboxylate + 1-Organyl-2-lyso-sn-glycero-3-phosphocholine (SABIO-RK)